Text mining of the figure suggests these Homo sapiens genes: KEAP1, GAA, CAT
Text mining of the figure suggests these Mus musculus genes: Keap1, Gaa, Cat

Caption: Dopamine signaling pathways intersect oxidative/inflammatory cascades in astrocytes. Schematic representation of DA modulation of astrocyte harmful phenotype during inflammation and oxidative stress. DA crosstalk with Nrf2‐ARE induced targeting of antioxidant response elements (ARE) is highlighted. Upon DA binding to DRD2, neuroinflammation can be mitigated by different mechanisms. αB‐Crystallin (αBC)‐dependent mechanism can be elicited by DRD2 agonists alleviating neuroinflammatory injury via the αβC/STAT3 pathway. DRD2 agonists can also mitigate LPS‐induced proinflammatory cytokine response, via a β‐arrestin‐2‐mediated signaling inhibiting NLRP3 inflammasome activation. On the contrary, α‐Syn reduced the expression of β‐arrestin‐2 in astrocytes, whereas it increased the β‐arrestin‐2 and can restore the anti‐inflammatory effect of DRD2 (detailed in the text). A critical loop is represented by the ability of DRD signaling to upregulate the master regulator of oxidative stress and inflammation, Nrf2 in astrocytes, via ARE stimulation of a panel antioxidant/anti‐inflammatory proteins, such as heme oxygenase (HO1), superoxide dismutases (SODs), glutathione S‐transferase (GST), and catalase (CAT) besides others, regulating the cellular redox state by decreasing oxidative stress and inflammation (detailed in Section 1.4)
Paper: “Reframing” dopamine signaling at the intersection of glial networks in the aged Parkinsonian brain as innate Nrf2/Wnt driver: Therapeutical implications. Bianca Marchetti, et al. Aging Cell. 2022 Apr;21(4):e13575. PMC9009237, F5
Pathway figure: “Reframing” dopamine signaling at the intersection of glial networks in the aged Parkinsonian brain as innate Nrf2/Wnt driver: Therapeutical implications
